Biosynthesis of type II polyketide backbone (KEGG pathway; reactions matched in BKMS-react)

-  (EC 2.3.1): Acetyl-CoA + 7 Malonyl-CoA + Acyl-carrier protein <=> 3,5,7,9,11,13,15-Heptaoxo-hexadecanoyl-[acp] + 7 CO2 + 7 CoA
   note: natural substrates, protein
   ids: KEGG R06635
-  (EC 2.3.1): Butanoyl-CoA + 7 Malonyl-CoA + Acyl-carrier protein <=> 3,5,7,9,11,13,15-Heptaoxo-octadecanoyl-[acp] + 7 CO2 + 7 CoA
   note: minimal PKS; natural substrates, protein
   ids: KEGG R06637
-  (EC 2.3.1); tetracenomycin F2 synthase (EC 2.3.1.235): 10 Malonyl-CoA + Acyl-carrier protein <=> 3,5,7,9,11,13,15,17,19-Nonaoxo-eicosanoyl-[acp] + 10 CO2 + 10 CoA
   note: minimal PKS, sno1+sno2+sno3, tcmKLM, mtmPKS; natural substrates, protein
   ids: KEGG R06643
-  (EC 2.3.1): Propanoyl-CoA + 9 Malonyl-CoA + Acyl-carrier protein <=> 3,5,7,9,11,13,15,17,19-Nonaoxo-henicosanoyl-[acp] + 9 CO2 + 9 CoA
   note: minimal PKS, aknBCD dpsABCDG; natural substrates, protein
   ids: KEGG R06644
-  (EC 2.3.1): Butanoyl-CoA + 9 Malonyl-CoA + Acyl-carrier protein <=> 3,5,7,9,11,13,15,17,19-Nonaoxo-docosanoyl-[acp] + 9 CO2 + 9 CoA
   note: minimal PKS, ZhuBAN; natural substrates, protein
   ids: KEGG R06645
-  (EC 2.3.1): 8 Malonyl-CoA + Acyl-carrier protein <=> 3,5,7,9,11,13,15-Heptaoxo-hexadecanoyl-[acp] + 8 CO2 + 8 CoA
   note: minimal PKS, actIORF1+actIORF2+actIORF3; natural substrates, protein
   ids: KEGG R09258
-  (EC 1.1.1): 18-Carbamoyl-3,5,7,9,11,13,15,17-octaoxooctadecanoyl-[acp] + NADPH + H+ <=> C-9 Reduced nonaketamide + NADP+
   note: ketoreductase, OxyJ (otcY2-1); natural substrates
   ids: KEGG R06642
- no enzyme assigned: 3,5,7,9,11,13,15-Heptaoxo-hexadecanoyl-[acp] <=> 7,9,12-Octaketide intermediate 1
   note: natural substrates, generic
   ids: KEGG R09259
- no enzyme assigned: 3,5,7,9,11,13,15,17,19-Nonaoxo-eicosanoyl-[acp] <=> 7,9,12-Decaketide intermediate 1
   note: min PKS or KR; natural substrates, generic
   ids: KEGG R09260
-  (EC 4.2.1): 3,5,7,9,11,13,15,17,19-Nonaoxo-eicosanoyl-[acp] <=> 7,12-Decaketide intermediate 1 + H2O
   note: natural substrates, generic
   ids: KEGG R09268
-  (EC 4.2.1); tetracenomycin F2 synthase (EC 2.3.1.235): 3,5,7,9,11,13,15,17,19-Nonaoxo-eicosanoyl-[acp] <=> 9,14-Decaketide intermediate 1 + 2 H2O
   note: natural substrates, generic
   ids: KEGG R09269
- no enzyme assigned: 3,5,7,9,11,13,15,17,19-Nonaoxo-henicosanoyl-[acp] <=> 7,9,12-Decaketide intermediate 4
   note: min PKS or KR; natural substrates, generic
   ids: KEGG R09261
-  (EC 4.2.1): C-9 Reduced nonaketamide <=> Nonaketamide monocyclic intermediate + 2 H2O
   note: bifunctional cyclase/aromatase, OxyK (otcD1); natural substrates, generic
   ids: KEGG R09187
-  (EC 1.1.1): 7,9,12-Octaketide intermediate 1 + NADPH + H+ <=> 7,9,12-Octaketide intermediate 2 + NADP+
   note: ketoreductase, ActIII; natural substrates, generic
   ids: KEGG R09262
-  (EC 1.1.1): 7,9,12-Decaketide intermediate 1 + NADPH + H+ <=> 7,9,12-Decaketide intermediate 2 + NADP+
   note: ketoreductase, SnoaD; natural substrates, generic
   ids: KEGG R09263
-  (EC 1.1.1): 7,9,12-Decaketide intermediate 4 + NADPH + H+ <=> 7,9,12-Decaketide intermediate 5 + NADP+
   note: ketoreductase, AknA, DpsE; natural substrates, generic
   ids: KEGG R09264
-  (EC 4.2.1): 7,9,12-Octaketide intermediate 2 <=> 7,9,12-Octaketide intermediate 3 + 2 H2O
   note: natural substrates, generic
   ids: KEGG R09265
-  (EC 4.2.1): 7,9,12-Decaketide intermediate 2 <=> 7,9,12-Decaketide intermediate 3 + 2 H2O
   note: natural substrates, generic
   ids: KEGG R09266
-  (EC 4.2.1): 7,9,12-Decaketide intermediate 5 <=> 7,9,12-Decaketide intermediate 6 + 2 H2O
   note: natural substrates, generic
   ids: KEGG R09267
Gene names in square brackets are Swiss-Prot proteins with that EC number.